A mathematical model

Component parameters
  values: k0_12 = 80000 per M2 per second, k0_21 = 500 per second, k0_23 = 100000 per M per second, k0_32 = 20 per second, k0_34 = 50 per second, k0_43 = 50 per second, k0_45 = 800 per second, k0_54 = 1.83e+07 per M per second, k0_25 = 0.3 per second, k0_52 = 1.37 per second, k0_56 = 10 per second, k0_65 = 50 per M2 per second, k0_61 = 5 per second, k0_16 = 35 per second, delta = 0.7, alpha_pp = 0, N_C = 6e+10, N_Avo = 6.022e+23 per mol, area = 1e+06 um2, n = 2, z_c = -2, z_Na = 1, F = 96485.3 C per mol, R = 8.314 J per K per mol, T = 310 kelvin
  alpha_p = 1 - delta - alpha_pp
  C_T = 1000000 * N_C / N_Avo
  mu = F * V / (R * T)
Component ion_concentrations
  values: V = -0.0554 volt, Na_i = 0.0196 M, Na_o = 0.14 M, glucose_i = 0.0151 M, glucose_o = 0.005 M
  d(V)/dtime = 0
Component rate_constants
  ks_12 = k0_12 * exp((-n) * alpha_p * mu / 2)
  k_12 = ks_12 * Na_o^n
  k_21 = k0_21 * exp(n * z_Na * alpha_p * mu / 2)
  k_23 = k0_23 * glucose_o
  k_32 = k0_32
  k_34 = k0_34 * exp((-(z_c + n)) * delta * mu / 2)
  k_43 = k0_43 * exp((z_c + n) * delta * mu / 2)
  k_45 = k0_45
  k_54 = k0_54_temp * glucose_i
  k_25 = k0_25 * exp((-(z_c + n)) * delta * mu / 2)
  k_52_temp = k0_52 * exp((z_c + n) * delta * mu / 2)
  k_56 = k0_56 * exp((-n) * z_Na * alpha_pp * mu / 2)
  k_65 = k0_65 * Na_i^n * exp(n * z_Na * alpha_pp * mu / 2)
  k_61 = k0_61 * exp(z_c * delta * mu / 2)
  k_16 = k0_16 * exp((-z_c) * delta * mu / 2)
  k_52 = k0_12 * k_25 * k0_56 * k0_61 / (k0_21 * k0_16 * k0_65)
  k0_54_temp = k0_23 * k_34 * k_45 * k_52 / (k_43 * k_32 * k_25)
Component kinetic_equations
  values: C_1 = 1.505e-08 umol, C_2 = 7.3976e-08 umol, C_3 = 2.4603e-10 umol, C_4 = 3.4444e-10 umol, C_5 = 1.5338e-09 umol, C_6_temp = 8.484e-09 umol
  d(C_1)/dtime = k_21 * C_2 + k_61 * C_6 - (k_12 + k_16) * C_1
  d(C_2)/dtime = k_12 * C_1 + k_32 * C_3 + k_52 * C_5 - (k_21 + k_23 + k_25) * C_2
  d(C_3)/dtime = k_23 * C_2 + k_43 * C_4 - (k_32 + k_34) * C_3
  d(C_4)/dtime = k_34 * C_3 + k_54 * C_5 - (k_45 + k_43) * C_4
  d(C_5)/dtime = k_45 * C_4 + k_65 * C_6 + k_25 * C_2 - (k_54 + k_52 + k_56) * C_5
  d(C_6_temp)/dtime = k_16 * C_1 + k_56 * C_5 - (k_61 + k_65) * C_6_temp
  C_6 = C_T - (C_1 + C_2 + C_3 + C_4 + C_5)
Component king_altman_states
  C1_sum = k_21 * k_32 * k_43 * k_54 * k_65 + k_21 * k_34 * k_45 * k_52 * k_65 + k_21 * k_32 * k_45 * k_52 * k_65 + k_21 * k_32 * k_43 * k_52 * k_65 + k_25 * k_34 * k_45 * k_56 * k_61 + k_23 * k_34 * k_45 * k_56 * k_61 + k_21 * k_34 * k_45 * k_56 * k_61 + k_25 * k_32 * k_45 * k_56 * k_61 + k_21 * k_32 * k_45 * k_56 * k_61 + k_25 * k_32 * k_43 * k_56 * k_61 + k_21 * k_32 * k_43 * k_56 * k_61 + k_21 * k_32 * k_43 * k_54 * k_61 + k_21 * k_34 * k_45 * k_52 * k_61 + k_21 * k_32 * k_45 * k_52 * k_61 + k_21 * k_32 * k_43 * k_52 * k_61
  C2_sum = k_16 * k_32 * k_43 * k_54 * k_65 + k_12 * k_32 * k_43 * k_54 * k_65 + k_16 * k_34 * k_45 * k_52 * k_65 + k_12 * k_34 * k_45 * k_52 * k_65 + k_16 * k_32 * k_45 * k_52 * k_65 + k_12 * k_32 * k_45 * k_52 * k_65 + k_16 * k_32 * k_43 * k_52 * k_65 + k_12 * k_32 * k_43 * k_52 * k_65 + k_12 * k_34 * k_45 * k_56 * k_61 + k_12 * k_32 * k_45 * k_56 * k_61 + k_12 * k_32 * k_43 * k_56 * k_61 + k_12 * k_32 * k_43 * k_54 * k_61 + k_12 * k_34 * k_45 * k_52 * k_61 + k_12 * k_32 * k_45 * k_52 * k_61 + k_12 * k_32 * k_43 * k_52 * k_61
  C3_sum = k_16 * k_25 * k_43 * k_54 * k_65 + k_12 * k_25 * k_43 * k_54 * k_65 + k_16 * k_23 * k_43 * k_54 * k_65 + k_12 * k_23 * k_43 * k_54 * k_65 + k_16 * k_21 * k_43 * k_54 * k_65 + k_16 * k_23 * k_45 * k_52 * k_65 + k_12 * k_23 * k_45 * k_52 * k_65 + k_16 * k_23 * k_43 * k_52 * k_65 + k_12 * k_23 * k_43 * k_52 * k_65 + k_12 * k_23 * k_45 * k_56 * k_61 + k_12 * k_23 * k_43 * k_56 * k_61 + k_12 * k_25 * k_43 * k_54 * k_61 + k_12 * k_23 * k_43 * k_54 * k_61 + k_12 * k_23 * k_45 * k_52 * k_61 + k_12 * k_23 * k_43 * k_52 * k_61
  C4_sum = k_16 * k_25 * k_34 * k_54 * k_65 + k_12 * k_25 * k_34 * k_54 * k_65 + k_16 * k_23 * k_34 * k_54 * k_65 + k_12 * k_23 * k_34 * k_54 * k_65 + k_16 * k_21 * k_34 * k_54 * k_65 + k_16 * k_25 * k_32 * k_54 * k_65 + k_12 * k_25 * k_32 * k_54 * k_65 + k_16 * k_21 * k_32 * k_54 * k_65 + k_16 * k_23 * k_34 * k_52 * k_65 + k_12 * k_23 * k_34 * k_52 * k_65 + k_12 * k_23 * k_34 * k_56 * k_61 + k_12 * k_25 * k_34 * k_54 * k_61 + k_12 * k_23 * k_34 * k_54 * k_61 + k_12 * k_25 * k_32 * k_54 * k_61 + k_12 * k_23 * k_34 * k_52 * k_61
  C5_sum = k_16 * k_25 * k_34 * k_45 * k_65 + k_12 * k_25 * k_34 * k_45 * k_65 + k_16 * k_23 * k_34 * k_45 * k_65 + k_12 * k_23 * k_34 * k_45 * k_65 + k_16 * k_21 * k_34 * k_45 * k_65 + k_16 * k_25 * k_32 * k_45 * k_65 + k_12 * k_25 * k_32 * k_45 * k_65 + k_16 * k_21 * k_32 * k_45 * k_65 + k_16 * k_25 * k_32 * k_43 * k_65 + k_12 * k_25 * k_32 * k_43 * k_65 + k_16 * k_21 * k_32 * k_43 * k_65 + k_12 * k_25 * k_34 * k_45 * k_61 + k_12 * k_23 * k_34 * k_45 * k_61 + k_12 * k_25 * k_32 * k_45 * k_61 + k_12 * k_25 * k_32 * k_43 * k_61
  C6_sum = k_16 * k_25 * k_34 * k_45 * k_56 + k_12 * k_25 * k_34 * k_45 * k_56 + k_16 * k_23 * k_34 * k_45 * k_56 + k_12 * k_23 * k_34 * k_45 * k_56 + k_16 * k_21 * k_34 * k_45 * k_56 + k_16 * k_25 * k_32 * k_45 * k_56 + k_12 * k_25 * k_32 * k_45 * k_56 + k_16 * k_21 * k_32 * k_45 * k_56 + k_16 * k_25 * k_32 * k_43 * k_56 + k_12 * k_25 * k_32 * k_43 * k_56 + k_16 * k_21 * k_32 * k_43 * k_56 + k_16 * k_21 * k_32 * k_43 * k_54 + k_16 * k_21 * k_34 * k_45 * k_52 + k_16 * k_21 * k_32 * k_45 * k_52 + k_16 * k_21 * k_32 * k_43 * k_52
  C_sum = C1_sum + C2_sum + C3_sum + C4_sum + C5_sum + C6_sum
  C1 = C_T * C1_sum / C_sum
  C2 = C_T * C2_sum / C_sum
  C3 = C_T * C3_sum / C_sum
  C4 = C_T * C4_sum / C_sum
  C5 = C_T * C5_sum / C_sum
  C6 = C_T * C6_sum / C_sum
Component NBC_current
  I_NaGl_pSS = (-F) * (n * z_Na * alpha_p * (k_12 * C_1 - k_21 * C_2) + z_c * delta * (k_16 * C_1 - k_61 * C_6) + n * z_Na * alpha_pp * (k_56 * C_5 - k_65 * C_6))
  I_NaGl_SS = (-F) * (z_c * (k_16 * C1 - k_61 * C6) + (z_c + z_Na * n) * (k_25 * C2 - k_52 * C5) + (z_c + z_Na * n) * (k_34 * C3 - k_43 * C4))
  J_Na = n * (k_25 * C2 - k_52 * C5 + k_34 * C3 - k_43 * C4)
Component phenomonological_constants
  lambda = ks_12 * k0_23 * k_43 * k_54 * k_65 + ks_12 * k0_23 * k_34 * k_54 * k_65 + ks_12 * k0_23 * k_45 * k_52 * k_65 + ks_12 * k0_23 * k_43 * k_52 * k_65 + ks_12 * k0_23 * k_34 * k_52 * k_65 + ks_12 * k0_23 * k_34 * k_45 * k_65 + ks_12 * k0_23 * k_45 * k_56 * k_61 + ks_12 * k0_23 * k_43 * k_56 * k_61 + ks_12 * k0_23 * k_34 * k_56 * k_61 + ks_12 * k0_23 * k_43 * k_54 * k_61 + ks_12 * k0_23 * k_34 * k_54 * k_61 + ks_12 * k0_23 * k_45 * k_52 * k_61 + ks_12 * k0_23 * k_43 * k_52 * k_61 + ks_12 * k0_23 * k_34 * k_52 * k_61 + ks_12 * k0_23 * k_34 * k_45 * k_61 + ks_12 * k0_23 * k_34 * k_45 * k_56
  chi = 1 / lambda * (ks_12 * k_32 * k_43 * k_54 * k_65 + ks_12 * k_25 * k_43 * k_54 * k_65 + ks_12 * k_25 * k_34 * k_54 * k_65 + ks_12 * k_25 * k_32 * k_54 * k_65 + ks_12 * k_34 * k_45 * k_52 * k_65 + ks_12 * k_32 * k_45 * k_52 * k_65 + ks_12 * k_32 * k_43 * k_52 * k_65 + ks_12 * k_25 * k_34 * k_45 * k_65 + ks_12 * k_25 * k_32 * k_45 * k_65 + ks_12 * k_25 * k_32 * k_43 * k_65 + ks_12 * k_34 * k_45 * k_56 * k_61 + ks_12 * k_32 * k_45 * k_56 * k_61 + ks_12 * k_32 * k_43 * k_56 * k_61 + ks_12 * k_32 * k_43 * k_54 * k_61 + ks_12 * k_25 * k_43 * k_54 * k_61 + ks_12 * k_25 * k_34 * k_54 * k_61 + ks_12 * k_25 * k_32 * k_54 * k_61 + ks_12 * k_34 * k_45 * k_52 * k_61 + ks_12 * k_32 * k_45 * k_52 * k_61 + ks_12 * k_32 * k_43 * k_52 * k_61 + ks_12 * k_25 * k_34 * k_45 * k_61 + ks_12 * k_25 * k_32 * k_45 * k_61 + ks_12 * k_25 * k_32 * k_43 * k_61 + ks_12 * k_25 * k_34 * k_45 * k_56 + ks_12 * k_25 * k_32 * k_45 * k_56 + ks_12 * k_25 * k_32 * k_43 * k_56)
  beta = 1 / lambda * (k0_23 * k_16 * k_43 * k_54 * k_65 + k0_23 * k_16 * k_34 * k_54 * k_65 + k0_23 * k_16 * k_45 * k_52 * k_65 + k0_23 * k_16 * k_43 * k_52 * k_65 + k0_23 * k_16 * k_34 * k_52 * k_65 + k0_23 * k_16 * k_34 * k_45 * k_65 + k0_23 * k_34 * k_45 * k_56 * k_61 + k0_23 * k_16 * k_34 * k_45 * k_56)
  alpha = 1 / lambda * (k_21 * k_32 * k_43 * k_54 * k_65 + k_16 * k_32 * k_43 * k_54 * k_65 + k_16 * k_25 * k_43 * k_54 * k_65 + k_16 * k_21 * k_43 * k_54 * k_65 + k_16 * k_25 * k_34 * k_54 * k_65 + k_16 * k_21 * k_34 * k_54 * k_65 + k_16 * k_25 * k_32 * k_54 * k_65 + k_16 * k_21 * k_32 * k_54 * k_65 + k_21 * k_34 * k_45 * k_52 * k_65 + k_16 * k_34 * k_45 * k_52 * k_65 + k_21 * k_32 * k_45 * k_52 * k_65 + k_16 * k_32 * k_45 * k_52 * k_65 + k_21 * k_32 * k_43 * k_52 * k_65 + k_16 * k_32 * k_43 * k_52 * k_65 + k_16 * k_25 * k_34 * k_45 * k_65 + k_16 * k_21 * k_34 * k_45 * k_65 + k_16 * k_25 * k_32 * k_45 * k_65 + k_16 * k_21 * k_32 * k_45 * k_65 + k_16 * k_25 * k_32 * k_43 * k_65 + k_16 * k_21 * k_32 * k_43 * k_65 + k_25 * k_34 * k_45 * k_56 * k_61 + k_21 * k_34 * k_45 * k_56 * k_61 + k_25 * k_32 * k_45 * k_56 * k_61 + k_21 * k_32 * k_45 * k_56 * k_61 + k_25 * k_32 * k_43 * k_56 * k_61 + k_21 * k_32 * k_43 * k_56 * k_61 + k_21 * k_32 * k_43 * k_54 * k_61 + k_21 * k_34 * k_45 * k_52 * k_61 + k_21 * k_32 * k_45 * k_52 * k_61 + k_21 * k_32 * k_43 * k_52 * k_61 + k_16 * k_25 * k_34 * k_45 * k_56 + k_16 * k_21 * k_34 * k_45 * k_56 + k_16 * k_25 * k_32 * k_45 * k_56 + k_16 * k_21 * k_32 * k_45 * k_56 + k_16 * k_25 * k_32 * k_43 * k_56 + k_16 * k_21 * k_32 * k_43 * k_56 + k_16 * k_21 * k_32 * k_43 * k_54 + k_16 * k_21 * k_34 * k_45 * k_52 + k_16 * k_21 * k_32 * k_45 * k_52 + k_16 * k_21 * k_32 * k_43 * k_52)
  gamma = 1 / lambda * (k_16 * k_21 * k_32 * k_43 * k_54 * k_65 + k_16 * k_21 * k_34 * k_45 * k_52 * k_65 + k_16 * k_21 * k_32 * k_45 * k_52 * k_65 + k_16 * k_21 * k_32 * k_43 * k_52 * k_65)
  phi = 1 / lambda * ((-ks_12) * k_25 * k_34 * k_45 * k_56 * k_61 - ks_12 * k_25 * k_32 * k_45 * k_56 * k_61 - ks_12 * k_25 * k_32 * k_43 * k_56 * k_61)
  epsilon = 1 / lambda * (-ks_12) * k0_23 * k_34 * k_45 * k_56 * k_61
  Imax_gluc = 2 * F * C_T * epsilon * Na_o^2 / (beta + Na_o^2)
  Imax_Na = 2 * F * C_T * (phi + epsilon * glucose_o) / (chi + glucose_o)
  Khalf_gluc = (alpha + chi * Na_o^2) / (beta + Na_o^2)
  Khalf_Na_sq = (alpha + beta * glucose_o) / (chi + glucose_o)
  Khalf_Na = sqrt(Khalf_Na_sq)

This is Electrogenic Properties of the Cloned Na+/Glucose Cotransporter: II. A Transport Model under Nonrapid Equilibrium Conditions (CellML model, repository biosimulations/biosimulations-physiome).

Publication: PMID 1294062

This CellML model has been curated, the units are consistent and the model runs in COR and PCEnv to replicate the published results.
Abstract: The results of the accompanying electrophysiological study of the cloned Na/glucose cotransporter from small intestine (Parent, L., Supplisson, S., Loo, D.D.F., Wright, E.M. (1992) J. Membrane Biol. 125:49-62) were evaluated in terms of a kinetic model. The steady-state and presteady-state cotransporter properties are described by a 6-state ordered kinetic model ("mirror" symmetry) with a Na:aMDG stoichiometry of 2. Carrier translocation in the membrane as well as Na and sugar binding and dissociation are treated as a function of their individual rate constants. Empty carrier translocation and Na binding/dissociation are the only steps considered to be voltage dependent. Currents were associated with the translocation of the negatively charged carrier in the membrane. Negative membrane potential facilitates sugar transport. One numerical solution was found for the 14 rate constants that account quantitatively for our experiment observations: i.e., (i) sigmoidal shape of the sugar-specific current-voltage curves (absence of outward currents and inward current saturation at high negative potentials), (ii) Na and voltage dependence of K_0.5_sugar and i_max_sugar , (iii) sugar and voltage dependence of K_0.5_Na and i_max_Na, (iv) presteady-state currents and their dependence on external Na, aMDG and membrane potential, and (v) and carrier Na leak current. We conclude that the main voltage effect is on carrier translocation. Na ions that migrate from the extracellular medium to their binding sites sense 25 to 35% of the transmembrane voltage, whereas charges associated with the carrier translocation experiences 60 to 75% of the membrane electrical field. Internal Na ion binding is not voltage dependent. In our nonrapid equilibrium model, the rate-limiting step for sugar transport is a function of the membrane potential, [Na]o and [aMDG]o. At 0 mV and at saturating [Na]o and [aMDG]o, the rate-limiting step for sugar transport is the empty carrier translocation (5 sec-1). As the membrane potential is made more negative, the empty carrier translocation gets faster and the internal Na dissociation becomes increasingly rate limiting. However, as [Na]o is decreased to less than 10 mM, the ratelimiting step is the external Na ions binding in the 0 to -150 mV potential range. At 0 mV, the external Na dissociation constant KNa' is 80 mM and decreases to 24 mM at -150 mV. The external sugar dissociation constant KNaS' is estimated to be 200 microM and voltage independent. Finally, the internal leak pathway (CNa2 translocation) is insignificant. While we cannot rule out a more complex kinetic model, the electrical properties of the cloned Na/glucose cotransporter are found to be adequately described by this 6-state kinetic model.
The original paper reference is cited below:
Electrogenic Properties of the Cloned Na+/Glucose Cotransporter: II. A Transport Model under Nonrapid Equilibrium Conditions, L. Parent, S. Supplisson, D.D.F. Loo and E.M. Wright, 1992, Journal of Membrane Biology, 125, 63-79. PubMed ID: 1294062